EC 2.7.2.7: butyrate kinase (BRENDA)
Reaction: ATP + Butanoate = ADP + butanoyl phosphate
Class: Transferases > Transferring phosphorus-containing groups > Phosphotransferases with a carboxy group as acceptor
Synonyms: BK, BKI, BKII, Buk, Buk2, butyrate kinase, butyrate kinase 2, butyrate kinase I, butyrate kinase II, butyrokinase, kinase (phosphorylating), butyrate, kinase, butyrate (phosphorylating)
BRENDA pathways: butanoate fermentation; threonine metabolism
KEGG pathways: Butanoate metabolism; Propanoate metabolism
MetaCyc pathways: (S)-propane-1,2-diol degradation; L-threonine degradation I; pyruvate fermentation to butanoate

Protein in Clostridium acetobutylicum: studied in [Cary 1988, Liu 2000, Hartmanis 1987, Ballongue 1986, Sullivan 2010, Yoon 2018]; ATCC 824 [Huang 2000]; expression in Escherichia coli, which expresses the non-natural BPEC pathway consisting of butyrate kinase and phosphotransbutyrylase from Clostridium acetobutylicum and PHA synthase from Thiococcus pfennigii with and without PhaP1 from Ralstonia eutropha H16 [Tessmer 2007]; strain ATCC 824 [Senger 2008]; loss of the pSOL1 megaplasmid, complemented with aad expressed from the phosphotransbutyrylase promoter [Sillers 2008]
Natural substrates and products in Clostridium acetobutylicum: the enzyme is not regulated by the end-product, its specific activity is constant during the fermentation [Ballongue 1986]; semi-automated reverse engineering algorithm. The reconstructed metabolic network was used to create a genome-scale model that correctly characterized the butyrate kinase knock-out and the asolventogenic M5 pSOL1 megaplasmid degenerate strains. Systematic gene knock-out simulations performed to identify a set of genes encoding clostridial enzymes essential for growth in silico. [Senger 2008]; ATP + butanoate <=> ADP + butanoyl phosphate [Yoon 2018]
Substrates and products in Clostridium acetobutylicum: ATP + butanoate -> ADP + butanoyl phosphate [Cary 1988, Liu 2000, Ballongue 1986, Huang 2000]; ATP + acetate -> ADP + acetyl phosphate (6% of the activity with butanoate) [Hartmanis 1987]; ATP + butanoate <=> ADP + butanoyl phosphate [Hartmanis 1987, Sullivan 2010]; ATP + isobutanoate -> ADP + isobutanoyl phosphate (54% of the activity with butanoate) [Hartmanis 1987]; ATP + isovalerate -> ADP + isopentanoyl phosphate (32% of the activity with butanoate) [Hartmanis 1987]; ATP + propionate -> ADP + propanoyl phosphate (43% of the activity with butanoate) [Hartmanis 1987]; ATP + valerate -> ADP + pentanoyl phosphate (89% of the activity with butanoate) [Hartmanis 1987]; ATP + vinyl acetate -> ADP + vinylacetyl phosphate (23% of the activity with butanoate) [Hartmanis 1987]; overexpressed PhaP1 from Ralstonia eutropha H16 affected poly(3-mercaptopropionate) [poly(3MP)] and poly(3-hydroxybutyrate) [poly(3HB)] accumulation in recombinant Escherichia coli, which expresses the non-natural BPEC pathway consisting of butyrate kinase and phosphotransbutyrylase from Clostridium acetobutylicum and PHA synthase from Thiococcus pfennigii [Tessmer 2007]
Cofactors in Clostridium acetobutylicum: ATP [Sullivan 2010]
Metals and ions in Clostridium acetobutylicum: Mg2+ (Km: 2.0 mM) [Hartmanis 1987]; Mn2+ (Km: 4.0 mM) [Hartmanis 1987]
Activators (+) in Clostridium acetobutylicum: DTT (presence of a reducing agent is required) [Hartmanis 1987]
Inhibitors (-) in Clostridium acetobutylicum: iodoacetamide (20 mM; 49% inhibition) [Hartmanis 1987]
KM in Clostridium acetobutylicum: 14 mM for Butanoate (pH 7.6) [Hartmanis 1987]; 14 mM for valerate (pH 7.6) [Hartmanis 1987]
Specific activity in Clostridium acetobutylicum: 402 µmol/min/mg [Hartmanis 1987]
Variants in Clostridium acetobutylicum: semi-automated reverse engineering algorithm. The reconstructed metabolic network was used to create a genome-scale model that correctly characterized the butyrate kinase knock-out and the asolventogenic M5 pSOL1 megaplasmid degenerate strains. Systematic gene knock-out simulations performed to identify a set of genes encoding clostridial enzymes essential for growth in silico. [Senger 2008]; metabolic engineering studies of Clostridium acetobutylicum strain M5 to produce butanol without acetone [Sillers 2008]; E332D the mutant shows 3.82% of wild type butyrate kinase II activity [Sullivan 2010]; E332L the mutant shows 0.34% of wild type butyrate kinase II activity [Sullivan 2010]; E332Q the mutant shows 3.02% of wild type butyrate kinase II activity [Sullivan 2010]; E334D the mutant shows 0.29% of wild type butyrate kinase II activity [Sullivan 2010]; E334L the mutant shows0.58% of wild type butyrate kinase II activity [Sullivan 2010]; E334Q the mutant shows 0.41% of wild type butyrate kinase II activity [Sullivan 2010]; H155L the mutant shows no butyrate kinase II activity [Sullivan 2010]; H155Q the mutant shows no butyrate kinase II activity [Sullivan 2010]; H183L the mutant shows 0.06% of wild type butyrate kinase II activity [Sullivan 2010]; H183Q the mutant shows 0.19% of wild type butyrate kinase II activity [Sullivan 2010]; R150F the mutant shows no butyrate kinase II activity [Sullivan 2010]; R150K the mutant shows 21% of wild type butyrate kinase II activity [Sullivan 2010]; R215F E332D the mutant shows 0.38% of wild type butyrate kinase II activity [Sullivan 2010]; R215K the mutant shows 0.44% of wild type butyrate kinase II activity [Sullivan 2010]
Subunits in Clostridium acetobutylicum: dimer (2 * 39000, SDS-PAGE) [Hartmanis 1987]; dimer (2 * 43000, SDS-PAGE) [Huang 2000]
Molecular weight in Clostridium acetobutylicum: 39000 Da (2 * 39000, SDS-PAGE) [Hartmanis 1987]; 85000 Da (non-denaturing PAGE) [Hartmanis 1987]; 43000 Da (2 * 43000, SDS-PAGE) [Huang 2000]; 80000 Da (gel filtration) [Huang 2000]; 42000 SDS-PAGE [Sullivan 2010]
pH optimum in Clostridium acetobutylicum: 7.5 (formation of butanoyl phosphate) [Hartmanis 1987]; 8.5 [Huang 2000]
pH range in Clostridium acetobutylicum: 6-10 (pH 6: about 25% of maximal activity, pH 10.0: about 50% of maximal activity) [Hartmanis 1987]
pI in Clostridium acetobutylicum: 5.6-5.9 (isoelectric focusing) [Hartmanis 1987]
pH stability in Clostridium acetobutylicum: 6.5-9.5 (very stable) [Hartmanis 1987]
Thermal stability in Clostridium acetobutylicum: 50 °C (20 min, 70% loss of activity in absence of 100 mM butanoate, complete protection against inactivation in presence of mM potassium butanoate) [Hartmanis 1987]; 60 °C (1 min, complete loss of activity in absence of butanoate) [Hartmanis 1987]
Storage in Clostridium acetobutylicum: -20°C, 25 mM Tris-HCl, pH 7.6, 1 mM DTT, stable for several months [Hartmanis 1987]
Cloning in Clostridium acetobutylicum: expression in Escherichia coli [Cary 1988, Huang 2000]; expression of the BPEC pathway consisting of butyrate kinase and phosphotransbutyrylase from Clostridium acetobutylicum and PHA synthase from Thiococcus pfennigii in Escherichia coli with and without phaP1 from Ralstonia eutropha H16 [Tessmer 2007]; expressed in Corynebacterium glutamicum ATCC 13032 [Yoon 2018]
Purification in Clostridium acetobutylicum: nickel affinity column chromatography [Sullivan 2010]
Application in Clostridium acetobutylicum: synthesis (butanoate kinase and phosphotransbutyrylase are successfully exploited for in vitro synthesis of 3-hydroxybutyryl-CoA, 4-hydroxybutyryl-CoA, 4-hydroxyvaleryl-CoA and poly(hydroxyalkanoic acid). Combination of butanoate kinase, phosphotransbutyrylase and poly(hydroxyalkanoic acid) synthase of Chromatium vinosum establishes a new system for in vitro synthesis of poly(3-hydroxybutyric acid)) [Liu 2000]; biotechnology (optimization for biotechnological production of polyhydroxyalkanoic acids and polythioethers) [Tessmer 2007]; coexpression of PhaP1 alongside the BPEC pathway is important for optimizing strains towards enhanced polyhydroxyalkanoic acid or polythioester production [Tessmer 2007]; industry (development of biologically based chemicals and fuels) [Sillers 2008]
Names used in Clostridium acetobutylicum: Buk [Tessmer 2007, Yoon 2018]; butyrate kinase [Tessmer 2007, Senger 2008, Sillers 2008]; BKI isozyme [Sullivan 2010]; BKII isozyme [Sullivan 2010]; butyrate kinase I isozyme [Sullivan 2010]; butyrate kinase II isozyme [Sullivan 2010]
Organism in Clostridium acetobutylicum: strain ATCC 824 [Sullivan 2010]

Protein in Listeria monocytogenes: studied in [Sirobhushanam 2017]
Substrates and products in Listeria monocytogenes: ATP + 2-ethylbutyrate -> ADP + 2-ethylbutyryl phosphate [Sirobhushanam 2017]; ATP + 2-methylbutyrate -> ADP + 2-methylbutyryl phosphate [Sirobhushanam 2017]; ATP + 2-methylpentanoate -> ADP + 2-methylpentanoyl phosphate [Sirobhushanam 2017]; ATP + 3-methylpentanoate -> ADP + 3-methylpentanoyl phosphate [Sirobhushanam 2017]; ATP + acetate -> ADP + acetyl phosphate [Sirobhushanam 2017]; ATP + butanoate -> ADP + butanoyl phosphate (third best substrate) [Sirobhushanam 2017]; ATP + hexanoate -> ADP + hexanoyl phosphate [Sirobhushanam 2017]; ATP + isobutyrate -> ADP + isobutyroyl phosphate (second best substrate) [Sirobhushanam 2017]; ATP + isovalerate -> ADP + isovaleroyl phosphate [Sirobhushanam 2017]; ATP + pentanoate -> ADP + pentanoyl phosphate (best substrate) [Sirobhushanam 2017]; ATP + propionate -> ADP + propionyl phosphate [Sirobhushanam 2017]
Metals and ions in Listeria monocytogenes: Mn2+ (4 mM used in assay conditions) [Sirobhushanam 2017]
KM in Listeria monocytogenes: 7.6 mM for Isobutyrate (at pH 7.5 and 37°C) [Sirobhushanam 2017]; 13.1 mM for pentanoate (at pH 7.5 and 37°C) [Sirobhushanam 2017]; 16.5 mM for 2-ethylbutyrate (at pH 7.5 and 37°C) [Sirobhushanam 2017]; 27.3 mM for 3-methylpentanoate (at pH 7.5 and 37°C) [Sirobhushanam 2017]; 36.2 mM for 2-methylbutyrate (at pH 7.5 and 37°C) [Sirobhushanam 2017]; 44.2 mM for 2-methylpentanoate (at pH 7.5 and 37°C) [Sirobhushanam 2017]; 50.5 mM for Butanoate (at pH 7.5 and 37°C) [Sirobhushanam 2017]; 57.1 mM for Isovalerate (at pH 7.5 and 37°C) [Sirobhushanam 2017]; 174.1 mM for propionate (at pH 7.5 and 37°C) [Sirobhushanam 2017]; 1856 mM for hexanoate (at pH 7.5 and 37°C) [Sirobhushanam 2017]
kcat in Listeria monocytogenes: 0.11 s-1 for 2-ethylbutyrate (at pH 7.5 and 37°C) [Sirobhushanam 2017]; 0.27 s-1 for 2-methylbutyrate (at pH 7.5 and 37°C) [Sirobhushanam 2017]; 0.31 s-1 for 2-methylpentanoate (at pH 7.5 and 37°C) [Sirobhushanam 2017]; 0.35 s-1 for 3-methylpentanoate (at pH 7.5 and 37°C) [Sirobhushanam 2017]; 0.4 s-1 for Isobutyrate (at pH 7.5 and 37°C) [Sirobhushanam 2017]; 0.42 s-1 for Isovalerate (at pH 7.5 and 37°C) [Sirobhushanam 2017]; 0.84 s-1 for Butanoate (at pH 7.5 and 37°C) [Sirobhushanam 2017]; 1.2 s-1 for pentanoate (at pH 7.5 and 37°C) [Sirobhushanam 2017]; 2.59 s-1 for propionate (at pH 7.5 and 37°C) [Sirobhushanam 2017]; 21.85 s-1 for hexanoate (at pH 7.5 and 37°C) [Sirobhushanam 2017]
kcat/KM in Listeria monocytogenes: 0.007 mM-1 s-1 for Isovalerate (at pH 7.5 and 37°C) [Sirobhushanam 2017]; 0.007 mM-1 s-1 for 2-methylpentanoate (at pH 7.5 and 37°C) [Sirobhushanam 2017]; 0.007 mM-1 s-1 for 2-ethylbutyrate (at pH 7.5 and 37°C) [Sirobhushanam 2017]; 0.011 mM-1 s-1 for hexanoate (at pH 7.5 and 37°C) [Sirobhushanam 2017]; 0.013 mM-1 s-1 for 3-methylpentanoate (at pH 7.5 and 37°C) [Sirobhushanam 2017]; 0.015 mM-1 s-1 for propionate (at pH 7.5 and 37°C) [Sirobhushanam 2017]; 0.017 mM-1 s-1 for Butanoate (at pH 7.5 and 37°C) [Sirobhushanam 2017]; 0.052 mM-1 s-1 for Isobutyrate (at pH 7.5 and 37°C) [Sirobhushanam 2017]; 0.07 mM-1 s-1 for 2-methylbutyrate (at pH 7.5 and 37°C) [Sirobhushanam 2017]; 0.092 mM-1 s-1 for pentanoate (at pH 7.5 and 37°C) [Sirobhushanam 2017]
Subunits in Listeria monocytogenes: x * 42000, SDS-PAGE [Sirobhushanam 2017]
Cloning in Listeria monocytogenes: expressed in Escherichia coli BL21(DE3) cells [Sirobhushanam 2017]
Purification in Listeria monocytogenes: Ni-NTA resin column chromatography [Sirobhushanam 2017]
Names used in Listeria monocytogenes: Buk [Sirobhushanam 2017]

Protein in Desulfovibrio vulgaris: buk (Q72EF0) [Bachochin 2020]
Substrates and products in Desulfovibrio vulgaris: ATP + 2-ethylbutyrate -> ADP + 2-ethylbutyryl phosphate (2.0% activity compared to valerate) [Bachochin 2020]; ATP + 2-methylbutyrate -> ADP + 2-methylbutyryl phosphate (22.8% activity compared to valerate) [Bachochin 2020]; ATP + 2-methylpentanoate -> ADP + 2-methylpentanoyl phosphate (7.8% activity compared to valerate) [Bachochin 2020]; ATP + acetate -> ADP + acetyl phosphate (3.8% activity compared to valerate) [Bachochin 2020]; ATP + butanoate -> ADP + butanoyl phosphate (52.3% activity compared to valerate) [Bachochin 2020]; ATP + hexanoate -> ADP + hexanoyl phosphate (16.3% activity compared to valerate) [Bachochin 2020]; ATP + isobutyrate -> ADP + isobutyroyl phosphate (43.1% activity compared to valerate) [Bachochin 2020]; ATP + isovalerate -> ADP + isovaleroyl phosphate (32.1% activity compared to valerate) [Bachochin 2020]; ATP + propionate -> ADP + propionyl phosphate (60.8% activity compared to valerate) [Bachochin 2020]; ATP + valerate -> ADP + valeroyl phosphate (100% activity) [Bachochin 2020]
Metals and ions in Desulfovibrio vulgaris: Mn2+ (10 mM used in assay conditions) [Bachochin 2020]
KM in Desulfovibrio vulgaris: 2.7 mM for ATP (with butanoate as cosubstrate, at pH 7.5 and 37°C) [Bachochin 2020]; 4.1 mM for Butanoate (at pH 7.5 and 37°C) [Bachochin 2020]; 6.7 mM for Isobutyrate (at pH 7.5 and 37°C) [Bachochin 2020]; 9.6 mM for valerate (at pH 7.5 and 37°C) [Bachochin 2020]; 11 mM for Isovalerate (at pH 7.5 and 37°C) [Bachochin 2020]; 14.3 mM for 2-methylbutyrate (at pH 7.5 and 37°C) [Bachochin 2020]; 17.4 mM for propionate (at pH 7.5 and 37°C) [Bachochin 2020]
kcat in Desulfovibrio vulgaris: 1.59 s-1 for 2-methylbutyrate (at pH 7.5 and 37°C) [Bachochin 2020]; 2.18 s-1 for Isovalerate (at pH 7.5 and 37°C) [Bachochin 2020]; 2.94 s-1 for Isobutyrate (at pH 7.5 and 37°C) [Bachochin 2020]; 3.81 s-1 for Butanoate (at pH 7.5 and 37°C) [Bachochin 2020]; 4.35 s-1 for propionate (at pH 7.5 and 37°C) [Bachochin 2020]; 7.03 s-1 for ATP (with butanoate as cosubstrate, at pH 7.5 and 37°C) [Bachochin 2020]; 7.33 s-1 for valerate (at pH 7.5 and 37°C) [Bachochin 2020]
kcat/KM in Desulfovibrio vulgaris: 0.11 mM-1 s-1 for 2-methylbutyrate (at pH 7.5 and 37°C) [Bachochin 2020]; 0.2 mM-1 s-1 for Isovalerate (at pH 7.5 and 37°C) [Bachochin 2020]; 0.25 mM-1 s-1 for propionate (at pH 7.5 and 37°C) [Bachochin 2020]; 0.44 mM-1 s-1 for Isobutyrate (at pH 7.5 and 37°C) [Bachochin 2020]; 0.76 mM-1 s-1 for valerate (at pH 7.5 and 37°C) [Bachochin 2020]; 0.93 mM-1 s-1 for Butanoate (at pH 7.5 and 37°C) [Bachochin 2020]; 2.61 mM-1 s-1 for ATP (with butanoate as cosubstrate, at pH 7.5 and 37°C) [Bachochin 2020]
Subunits in Desulfovibrio vulgaris: homodimer (2 * 45000, SDS-PAGE) [Bachochin 2020]
Molecular weight in Desulfovibrio vulgaris: 94700 Da (gel filtration) [Bachochin 2020]
pH optimum in Desulfovibrio vulgaris: 7.5 [Bachochin 2020]
pH range in Desulfovibrio vulgaris: 5-9 (the enzyme demonstrates negligible activity below pH 5.0, while activity gradually decreased under conditions exceeding pH 8.0, maintaining about 60% of maximum activity at pH 9.0) [Bachochin 2020]
Temperature optimum in Desulfovibrio vulgaris: 44 °C [Bachochin 2020]
Thermal stability in Desulfovibrio vulgaris: 44-60 °C (at 44°C between pH 7.0 and 8.0, the enzyme remains stable and produces linear results up to 30 min under standard assay conditions. When subjected to a 15 min incubation at 60°C, the enzyme retains nearly 70% activity with 2.5 mM ATP and 30% activity with 50 mM butyrate) [Bachochin 2020]
Cloning in Desulfovibrio vulgaris: expressed in Escherichia coli BL21(DE3) Rosetta-2 cells [Bachochin 2020]
Purification in Desulfovibrio vulgaris: HisTrap column chromatography [Bachochin 2020]
Names used in Desulfovibrio vulgaris: Buk [Bachochin 2020]

Protein in Clostridium butyricum: studied in [Twarog 1962, Twarog 1963]
Substrates and products in Clostridium butyricum: ATP + acetate -> ADP + acetyl phosphate (poor substrate) [Twarog 1962]; ATP + butanoate <=> ADP + butanoyl phosphate [Twarog 1962]; ATP + isobutanoate -> ADP + isobutanoyl phosphate (50% of the activity with butanoate) [Twarog 1962]; ATP + propionate -> ADP + propanoyl phosphate (as active as butanoate) [Twarog 1962]; ATP + valerate -> ADP + pentanoyl phosphate (12% of the activity with butanoate) [Twarog 1962]; ATP + butanoate -> ADP + butanoyl phosphate [Twarog 1963]; ATP + isobutanoate -> ADP + isobutanoyl phosphate [Twarog 1963]; ATP + propionate -> ADP + propanoyl phosphate [Twarog 1963]; ATP + valerate -> ADP + pentanoyl phosphate [Twarog 1963]
Metals and ions in Clostridium butyricum: Co2+ (slight activation) [Twarog 1962]; Fe2+ (slight activation) [Twarog 1962]; Mg2+ (cation requirement is satisfied by Mn2+ or Mg2+) [Twarog 1962]; Mn2+ (cation requirement is satisfied by Mn2+ or Mg2+. Km-value for Mn2+ is 27 mM) [Twarog 1962]; Zn2+ (slight activation) [Twarog 1962]; Mg2+ [Twarog 1963]
Inhibitors (-) in Clostridium butyricum: HgCl2 (10 mM, 47% inhibition) [Twarog 1962]; PCMB (0.1 mM, 66% inhibition) [Twarog 1962]
KM in Clostridium butyricum: 1.4 mM for ATP (pH 7.2, 30°C) [Twarog 1962]; 9 mM for Isobutanoate (pH 7.2, 30°C) [Twarog 1962]; 20 mM for Butanoate (pH 7.2, 30°C) [Twarog 1962]; 26 mM for propionate (pH 7.2, 30°C) [Twarog 1962]
pH optimum in Clostridium butyricum: 7.2 [Twarog 1962]
pH range in Clostridium butyricum: 6.5-7.8 (pH 6.5: about 60% of maximal activity pH 7.8: about 65% of maximal activity) [Twarog 1962]

Protein in Clostridium tetanomorphum: studied in [Twarog 1963]
Substrates and products in Clostridium tetanomorphum: ATP + butanoate -> ADP + butanoyl phosphate [Twarog 1963]; ATP + isobutanoate -> ADP + isobutanoyl phosphate [Twarog 1963]; ATP + propionate -> ADP + propanoyl phosphate [Twarog 1963]; ATP + valerate -> ADP + pentanoyl phosphate [Twarog 1963]
Metals and ions in Clostridium tetanomorphum: Mg2+ (divalent cation requirement is satisfied by Mg2+) [Twarog 1963]
KM in Clostridium tetanomorphum: 4.23 mM for ATP (pH 7.5, 30°C, reaction with butanoate, activation with 6 mM MgSO4) [Twarog 1963]; 5.06 mM for ATP (pH 7.5, 30°C, reaction with butanoate, activation with 6 mM MnSO4) [Twarog 1963]; 10.8 mM for Butanoate (pH 7.5, 30°C, activation with 10 mM MgSO4) [Twarog 1963]; 14.3 mM for Butanoate (pH 7.5, 30°C, activation with 6 mM MnSO4) [Twarog 1963]; 15.3 mM for valerate (pH 7.5, 30°C, activation with 6 mM MnSO4) [Twarog 1963]; 15.5 mM for valerate (pH 7.5, 30°C, activation with 10 mM MgSO4) [Twarog 1963]; 77 mM for Isobutanoate (pH 7.5, 30°C, activation with 10 mM MgSO4) [Twarog 1963]
Specific activity in Clostridium tetanomorphum: 64.3 µmol/min/mg [Twarog 1963]
pH optimum in Clostridium tetanomorphum: 7.4-8.3 (activation by Mg2+) [Twarog 1963]; 7.5-7.6 (activation by Mn2+) [Twarog 1963]
Purification in Clostridium tetanomorphum: partial [Twarog 1963]

Protein in Thermotoga maritima: buk2 (Q9X278) [Diao 2009a, Diao 2009b]
Natural substrates and products in Thermotoga maritima: ATP + butanoate <=> ADP + butanoyl phosphate [Diao 2009a]; ATP + isobutanoate <=> ADP + isobutanoyl phosphate [Diao 2009a]; ATP + butanoate -> ADP + butanoyl phosphate [Diao 2009b]; ATP + isobutanoate -> ADP + isobutanoyl phosphate [Diao 2009b]
Cofactors in Thermotoga maritima: ATP [Diao 2009a, Diao 2009b]
Subunits in Thermotoga maritima: octamer (x-ray crystallography) [Diao 2009a, Diao 2009b]
Crystal structure in Thermotoga maritima: Buk2 complexed with (beta,gamma-methylene) adenosine 5'-triphosphate, sitting drop vapor diffusion method, using 1.7-3.0 M sodium formate, 1 M acetic acid (pH 4.5) [Diao 2009a]; sitting drop vapor diffusion method, using 77 mM phosphate-citrate and 55% (w/v) PEG 200 [Diao 2009b]
Cloning in Thermotoga maritima: expressed in Escherichia coli B834 cells [Diao 2009a]
Purification in Thermotoga maritima: ammonium sulfate precipitiation, heparin column chromatography, and Sephadex G25 gel filtration [Diao 2009b]
Names used in Thermotoga maritima: Buk2 [Diao 2009a, Diao 2009b]; butyrate kinase 2 [Diao 2009a, Diao 2009b]

Protein in Butyrivibrio fibrisolvens: studied in [Paillard 2007]
Specific activity in Butyrivibrio fibrisolvens: significantly lower butyrate kinase activity compared to the vaccenic acid-producing group 2 and stearic acid-producing group [Paillard 2007]; butyrate kinase activity lower than 40 U per mg protein [Paillard 2007]; significantly lower butyrate kinase activity compared to the SA-group and the VA2-group [Paillard 2007]
Source tissue in Butyrivibrio fibrisolvens: isolated from the rumen of cattle and sheep [Paillard 2007]
Names used in Butyrivibrio fibrisolvens: butyrate kinase [Paillard 2007]

Protein in Desulfovibrio vulgaris Hildenborough: buk (Q72EF0) [Bachochin 2020]
Substrates and products in Desulfovibrio vulgaris Hildenborough: ATP + 2-ethylbutyrate -> ADP + 2-ethylbutyryl phosphate (2.0% activity compared to valerate) [Bachochin 2020]; ATP + 2-methylbutyrate -> ADP + 2-methylbutyryl phosphate (22.8% activity compared to valerate) [Bachochin 2020]; ATP + acetate -> ADP + acetyl phosphate (3.8% activity compared to valerate) [Bachochin 2020]; ATP + butanoate -> ADP + butanoyl phosphate (52.3% activity compared to valerate) [Bachochin 2020]; ATP + propionate -> ADP + propionyl phosphate (60.8% activity compared to valerate) [Bachochin 2020]

Protein in Dasytricha ruminantium: studied in [Yarlett 1985]
Natural substrates and products in Dasytricha ruminantium: enzyme is involved in production of butyrate [Yarlett 1985]
Substrates and products in Dasytricha ruminantium: ATP + butanoate -> ADP + butanoyl phosphate [Yarlett 1985]
Specific activity in Dasytricha ruminantium: 0.058 µmol/min/mg (activity in cell-free extract) [Yarlett 1985]
Localisation in Dasytricha ruminantium: large-granule fraction and small-granule fraction [Yarlett 1985]

Protein in Clostridium tyrobutyricum: studied in [Twarog 1963]; ATCC 25755 [Liu 2006]
Substrates and products in Clostridium tyrobutyricum: ATP + butanoate -> ADP + butanoyl phosphate [Liu 2006]
Variants in Clostridium tyrobutyricum: pta-deleted mutant, BK activity increases by 44%, ack-deleted mutant, similar activity as wild-type [Liu 2006]
Names used in Clostridium tyrobutyricum: BK [Liu 2006]

Protein in Butyrivibrio hungatei: studied in [Paillard 2007]
Specific activity in Butyrivibrio hungatei: high butyrate kinase activity [Paillard 2007]; butyrate kinase activity more than 600 U per mg protein [Paillard 2007]
Source tissue in Butyrivibrio hungatei: isolated from the rumen of cattle and sheep [Paillard 2007]
Names used in Butyrivibrio hungatei: butyrate kinase [Paillard 2007]

Protein in Butyrivibrio proteoclasticus: studied in [Paillard 2007]
Specific activity in Butyrivibrio proteoclasticus: high butyrate kinase activity [Paillard 2007]
Source tissue in Butyrivibrio proteoclasticus: isolated from the rumen of cattle and sheep [Paillard 2007]
Names used in Butyrivibrio proteoclasticus: butyrate kinase [Paillard 2007]

Protein in Enterococcus durans: studied in [Raz 2007]
Source tissue in Enterococcus durans: isolated from the feces human [Raz 2007]
Application in Enterococcus durans: nutrition (Enterococcus durans can be developed into a useful probiotic aimed at the treatment of patients suffering from ulcerative colitis) [Raz 2007]
Names used in Enterococcus durans: butyrate kinase [Raz 2007]

Protein in Clostridium pasteurianum: studied in [Twarog 1963]

Protein in Butyrivibrio fibrisolvens ATCC 19171 / D1 / Butyrivibrio hungatei JK615T / Butyrivibrio proteoclasticus B316T: studied in [Paillard 2007]

Protein in Clostridium acetobutylicum M5: loss of the pSOL1 megaplasmid, complemented with aad expressed from the phosphotransbutyrylase promoter [Sillers 2008]

Protein in Listeria monocytogenes 10403S: studied in [Sirobhushanam 2017]

Organism in unnamed organism: no activity in Clostridium tyrobutyricum CCTCC W428 [Wu 2017]

References:
[Yarlett 1985] Yarlett, N.; Lloyd, D.; Williams, A.G. Butyrate formation from glucose by the rumen protozoon Dasytricha ruminantium (1985), Biochem. J., 228, 187-192.
[Cary 1988] Cary, J.W.; Petersen, D.J.; Papoutsakis, E.T.; Bennett, G.N. Cloning and expression of Clostridium acetobutylicum phosphotransbutyrylase and butyrate kinase genes in Escherichia coli (1988), J. Bacteriol., 170, 4613-4618.
[Liu 2000] Liu, S.J.; Steinbuchel, A. Exploitation of butyrate kinase and phosphotransbutyrylase from Clostridium acetobutylicum for the in vitro biosynthesis of poly(hydroxyalkanoic acid) (2000), Appl. Microbiol. Biotechnol., 53, 545-552.
[Twarog 1962] Twarog, R.; Wolfe, R.S. Enzymic phosphorylation of butyrate (1962), J. Biol. Chem., 237, 2474-2477.
[Hartmanis 1987] Hartmanis, M.G.N. Butyrate kinase from Clostridium acetobutylicum (1987), J. Biol. Chem., 262, 617-621.
[Ballongue 1986] Ballongue, J.; Amine, J.; Petitdemange, H.; Gay, R. Regulation of acetate kinase and butyrate kinase by acids in Clostridium acetobutylicum (1986), FEMS Microbiol. Lett., 35, 295-301.
[Twarog 1963] Twarog, R.; Wolfe, R.S. Role of butyryl phosphate in the energy metabolism of Clostridium tetanomorphum (1963), J. Bacteriol., 86, 112-117.
[Huang 2000] Huang, K.X.; Rudolph, F.B.; Bennett, G.N. Identification and characterization of a second butyrate kinase from Clostridium acetobutylicum ATCC 824 (2000), J. Mol. Microbiol. Biotechnol., 2, 33-38.
[Paillard 2007] Paillard, D.; McKain, N.; Chaudhary, L.C.; Walker, N.D.; Pizette, F.; Koppova, I.; McEwan, N.R.; Kopecny, J.; Vercoe, P.E.; Louis, P.; Wallace, R.J. Relation between phylogenetic position, lipid metabolism and butyrate production by different Butyrivibrio-like bacteria from the rumen (2007), Antonie van Leeuwenhoek, 91, 417-422.
[Liu 2006] Liu, X.; Zhu, Y.; Yang, S. Butyric acid and hydrogen production by Clostridium tyrobutyricum ATCC 25755 and mutants (2006), Enzyme Microb. Technol., 38, 521-528.
[Tessmer 2007] Tessmer, N.; Koenig, S.; Malkus, U.; Reichelt, R.; Poetter, M.; Steinbuechel, A. Heat-shock protein HspA mimics the function of phasins sensu stricto in recombinant strains of Escherichia coli accumulating polythioesters or polyhydroxyalkanoates (2007), Microbiology, 153, 366-374.
[Senger 2008] Senger, R.S.; Papoutsakis, E.T. Genome-scale model for Clostridium acetobutylicum: Part I. Metabolic network resolution and analysis (2008), Biotechnol. Bioeng., 101, 1036-1052.
[Raz 2007] Raz, I.; Gollop, N.; Polak-Charcon, S.; Schwartz, B. Isolation and characterisation of new putative probiotic bacteria from human colonic flora (2007), Br. J. Nutr., 97, 725-734.
[Sillers 2008] Sillers, R.; Chow, A.; Tracy, B.; Papoutsakis, E.T. Metabolic engineering of the non-sporulating, non-solventogenic Clostridium acetobutylicum strain M5 to produce butanol without acetone demonstrate the robustness of the acid-formation pathways and the importance of the electron balance (2008), Metab. Eng., 10, 321-332.
[Sullivan 2010] Sullivan, L.; Cates, M.; Bennett, G. Structural correlations of activity of Clostridium acetobutylicum ATCC 824 butyrate kinase isozymes (2010), Enzyme Microb. Technol., 46, 118-124.
[Diao 2009a] Diao, J.; Hasson, M.S. Crystal structure of butyrate kinase 2 from Thermotoga maritima, a member of the ASKHA superfamily of phosphotransferases (2009), J. Bacteriol., 191, 2521-2529.
[Diao 2009b] Diao, J.; Ma, Y.D.; Hasson, M.S. Open and closed conformations reveal induced fit movements in butyrate kinase 2 activation (2009), Proteins, 80, 1712.
[Sirobhushanam 2017] Sirobhushanam, S.; Galva, C.; Saunders, L.P.; Sen, S.; Jayaswal, R.; Wilkinson, B.J.; Gatto, C. Utilization of multiple substrates by butyrate kinase from Listeria monocytogenes (2017), Biochim. Biophys. Acta, 1862, 283-290 .
[Yoon 2018] Yoon, J.; Woo, H.M. CRISPR interference-mediated metabolic engineering of Corynebacterium glutamicum for homo-butyrate production (2018), Biotechnol. Bioeng., 115, 2067-2074 .
[Bachochin 2020] Bachochin, M.J.; Venegas, J.C.; Singh, G.; Zhang, L.; Barber, R.D. Characterization of a butyrate kinase from Desulfovibrio vulgaris str. Hildenborough (2020), FEMS Microbiol. Lett., 367, fnaa047 .
[Wu 2017] Wu, Q.; Liu, T.; Zhu, L.; Huang, H.; Jiang, L. Insights from the complete genome sequence of Clostridium tyrobutyricum provide a platform for biotechnological and industrial applications (2017), J. Ind. Microbiol. Biotechnol., 44, 1245-1260 .